hsa-miR-331-5p
Organism: Homo sapiens
Identifier: MIMAT0004700

Regulation collected from pathway and interaction resources:
1. HMGA1 (High mobility group protein HMG-I/HMG-Y) induces transcription of hsa-miR-331-5p [TransmiR; PMID 19169275]